MNXR183589: methyl-branched lipid omega-hydroxylase

Reaction: Methyl-Branched-Lipids (MNXM1101075) + 2 Reduced-ferredoxins (MNXM681091) + O2 (MNXM735438) = Omega-Hydroxy-Me-Branched-Lipids (MNXM1101144) + 2 Oxidized-ferredoxins (MNXM588581) + H2O (WATER)
Not balanced or not checked.
Compounds:
- Methyl-Branched-Lipids (MNXM1101075; seedM:cpd36756)
- Reduced-ferredoxins (MNXM681091; seedM:cpd28082), Fe2S2*8, charge 5, SMILES [*][*][Fe+2]1([*][*])S[Fe+3]([*][*])([*][*])S1
- O2 (MNXM735438; chebi:15379), O2, charge 0, SMILES O=O
- Omega-Hydroxy-Me-Branched-Lipids (MNXM1101144; seedM:cpd37056)
- Oxidized-ferredoxins (MNXM588581; seedM:cpd27757), Fe2S2*8, charge 6, SMILES [*][*][Fe+3]1([*][*])S[Fe+3]([*][*])([*][*])S1
- H2O (WATER; mnx:WATER), H2O, charge 0, SMILES [H]O[H]
EC numbers: 1.14.15.14 (methyl-branched lipid omega-hydroxylase)

The same reaction in each source database:
- ModelSEED rxn40637: O2 + 2 H+ + 2 Reduced-ferredoxins + Methyl-Branched-Lipids = H2O + 2 Oxidized-ferredoxins + Omega-Hydroxy-Me-Branched-Lipids
